Type: chemical
Organism: Homo sapiens

Targets:
- [this chemical] down-regulates EGFR by chemical inhibition. PMID 23405260, Other
- [this chemical] down-regulates ERBB2 by chemical inhibition. Other, PMID 23405260
- [this chemical] down-regulates ERBB4 by chemical inhibition. Other, PMID 23405260
- [this chemical] down-regulates ErbB receptor family (protein family) by chemical inhibition. PMID 23405260

Regulator: dacomitinib
Identifier: CHEBI:132268